HIVEP1 (Homo sapiens): relations recorded in Comparative Toxicogenomics Database
This database curates links between chemicals and genes. Its gene-to-gene pairs are inferred by rule, often only because both genes are linked to the same chemical, so the cited papers may not show a direct effect.

HIVEP1 has its expression controlled by AGT; NOG [PMID 27188386].
HIVEP1 has its state changed by AQP7 [PMID 11972053, 32406909]; AQP9 [PMID 11972053, 19341753, 32406909]; AS3MT [PMID 28537708, 32406909]; CTSL [PMID 23968587, 32406909]; GSTO1 [PMID 16930657, 32406909]; PNP [PMID 12928150, 19248796, 32406909]; SLCO1B1 [PMID 16479312, 32406909].
HIVEP1 is affected by (+)-catechin [PMID 24763279]; (-)-epigallocatechin 3-gallate [PMID 22079256]; 1,1,1-Trichloro-2-(o-chlorophenyl)-2-(p-chlorophenyl)ethane [PMID 19371625]; 17beta-estradiol [PMID 23019147, 31614463]; CGP 52608 [PMID 28238834]; Copper [PMID 20971185]; FR900359 [PMID 37730182]; N(alpha)-methyl-L-tryptophan [PMID 31054353]; Resveratrol [PMID 19167446]; arsenite(3-) [PMID 32406909]; benzo[a]pyrene diol epoxide I [PMID 19150397]; bisphenol A [PMID 19371625, 30816183, 31601247]; caffeine [PMID 35688186]; chromium(6+) [PMID 30690063]; cisplatin [PMID 27392435]; cobalt dichloride [PMID 19320972]; copper(II) sulfate [PMID 19549813]; coumarin [PMID 35688186]; coumestrol [PMID 19167446]; crocidolite asbestos [PMID 18687144, 25757056]; cyclosporin A [PMID 25562108, 27989131]; dicrotophos [PMID 28302478]; dorsomorphin [PMID 27188386]; doxorubicin [PMID 29803840]; formaldehyde [PMID 20655997].
HIVEP1 is affected by fulvestrant [PMID 31601247]; genistein [PMID 19371625]; geraniol [PMID 27683099]; hexadecanoic acid [PMID 28073184]; ketoconazole [PMID 36621641]; leflunomide [PMID 28988120]; mercury dibromide [PMID 27188386]; nickel atom [PMID 23195993]; nickel sulfate [PMID 16780908, 22714537]; potassium chromate [PMID 22079256, 22714537]; sunitinib [PMID 31533062]; valproic acid [PMID 23179753, 25064622, 25979313, 26272509, 27188386, 28001369 and 1 more]; valsartan [PMID 19225232]; zearalenone [PMID 19371625].
HIVEP1 is in a complex with G3BP1; RORA.